Organism: Candida albicans (strain SC5314 / ATCC MYA-2876) (Yeast)

Member: Very-long-chain 3-oxoacyl-CoA reductase, gene CAALFM_CR06070WA, UniProt Q59V93, EC 1.1.1.330
  a very-long-chain (3R)-3-hydroxyacyl-CoA + NADP(+) = a very-long-chain 3-oxoacyl-CoA + NADPH + H(+) [RHEA:48680]
  Location: Endoplasmic reticulum membrane; Single-pass membrane protein
  Evidence for the pathway: by similarity

Pathway: fatty acid biosynthesis (lipid metabolism) in Candida albicans (strain SC5314 / ATCC MYA-2876) (Yeast).
